LCK signalling
Organism: Mus musculus
Source: CellChatDB v2

Ligand -> receptor pairs (+ joins subunits):
- Lck -> Cd8a+Cd8b1 (cell-cell contact; PMID 25427562)

Ligand-side genes: Lck (Proto-oncogene tyrosine-protein kinase LCK)
Receptor genes: Cd8a (T-cell surface glycoprotein CD8 alpha chain); Cd8b1